N-Methylnicotinate
KEGG compound C01004
Also called: Trigonelline; Trigenelline; 1-Methylpyridinio-3-carboxylate; Betaine nicotinate; Caffearin; Gynesine

Properties:
- Formula: C7H7NO2
- Exact mass: 137.0477
- Mol weight: 137.14

Reactions:
- S-Adenosyl-L-methionine + Nicotinate <=> S-Adenosyl-L-homocysteine + N-Methylnicotinate (R01721, EC 2.1.1.7)

Pathways:
- Tropane, piperidine and pyridine alkaloid biosynthesis (map00960)

Classification:
- Phytochemical compounds > Alkaloids > Alkaloids derived from nicotinic acid > Pyridine alkaloids
- Secondary metabolites in pathway maps [br08011.html] > Biosynthetic pathways and modules of secondary metabolites

Cross-references:
- CAS: 535-83-1
- PubChem: 4250
- ChEBI: 18123
- KNApSAcK: C00001555
- J-GLOBAL: J6.346K
